CLEC1B
Organism: Homo sapiens
Protein name: C-type lectin domain family 1 member B

Ligands in cell-cell communication lists:
PDPN (Podoplanin): listed by ConnectomeDB2025, LIANA consensus, NicheNet v2, connectomeDB2020; plasma membrane ligand; PMID 29853539, 25458834